Organism: Homo sapiens

Receptors in cell-cell communication lists:
- IGF1 (Insulin-like growth factor 1): listed by OmniPath ligrecextra; inhibition; PMID 7683646, 16713569
- IGF2 (Insulin-like growth factor 2): listed by OmniPath ligrecextra; inhibition; PMID 10407151, 7683646, 33961781, 16713569
- IGFL3 (Insulin growth factor-like family member 3): listed by OmniPath ligrecextra; inhibition

Ligand: IGFBP6
Protein name: Insulin-like growth factor-binding protein 6